Curated chemical-gene interactions, Comparative Toxicogenomics Database
Organism: Cyprinus carpio

The compound results in decreased expression of mRNA:
- IL11A, IL12A, IL12BA, IL1B, IL6, M17, RELA, TNFA, TNFB (PMID 28263824)

The compound results in increased expression of mRNA:
- IFNG1, IFNG1R, IFNPHI1, IL10 (PMID 28263824)

Interactions in context:
- [the compound co-treated with Fluoxetine co-treated with Mianserin] inhibits the reaction [Lipopolysaccharides results in increased expression of CXCL8B.1 mRNA] (PMID 28263824)
- the compound inhibits the reaction [Lipopolysaccharides results in increased expression of CXCL8B.1 mRNA] (PMID 28263824)
- [the compound co-treated with Fluoxetine co-treated with Mianserin] results in increased expression of IFNG1 mRNA (PMID 28263824)
- [the compound co-treated with Fluoxetine co-treated with Mianserin] inhibits the reaction [Lipopolysaccharides results in decreased expression of IFNG1R mRNA] (PMID 28263824)
- [the compound co-treated with Fluoxetine co-treated with Mianserin] results in increased expression of IFNG1R mRNA (PMID 28263824)
- the compound inhibits the reaction [Lipopolysaccharides results in decreased expression of IFNG1R mRNA] (PMID 28263824)
- [the compound co-treated with Fluoxetine co-treated with Mianserin] results in increased expression of IFNPHI1 mRNA (PMID 28263824)
- [the compound co-treated with Fluoxetine co-treated with Mianserin] results in increased expression of IL10 mRNA (PMID 28263824)
- [Lipopolysaccharides co-treated with [the compound co-treated with Fluoxetine co-treated with Mianserin]] results in increased expression of IL10 mRNA (PMID 28263824)
- [Lipopolysaccharides co-treated with the compound] results in increased expression of IL10 mRNA (PMID 28263824)
- pyrrolidine dithiocarbamic acid inhibits the reaction [[the compound co-treated with Fluoxetine co-treated with Mianserin] results in increased expression of IL10 mRNA] (PMID 28263824)
- pyrrolidine dithiocarbamic acid inhibits the reaction [the compound results in increased expression of IL10 mRNA] (PMID 28263824)
- [the compound co-treated with Fluoxetine co-treated with Mianserin] inhibits the reaction [Lipopolysaccharides results in increased expression of IL11A mRNA] (PMID 28263824)
- [the compound co-treated with Fluoxetine co-treated with Mianserin] results in decreased expression of IL11A mRNA (PMID 28263824)
- the compound inhibits the reaction [Lipopolysaccharides results in increased expression of IL11A mRNA] (PMID 28263824)
- pyrrolidine dithiocarbamic acid inhibits the reaction [the compound results in decreased expression of IL11A mRNA] (PMID 28263824)
- [the compound co-treated with Fluoxetine co-treated with Mianserin] inhibits the reaction [Lipopolysaccharides results in increased expression of IL12A mRNA] (PMID 28263824)
- [the compound co-treated with Fluoxetine co-treated with Mianserin] results in decreased expression of IL12A mRNA (PMID 28263824)
- the compound inhibits the reaction [Lipopolysaccharides results in increased expression of IL12A mRNA] (PMID 28263824)
- pyrrolidine dithiocarbamic acid inhibits the reaction [the compound results in decreased expression of IL12A mRNA] (PMID 28263824)
- [the compound co-treated with Fluoxetine co-treated with Mianserin] inhibits the reaction [Lipopolysaccharides results in increased expression of IL12BA mRNA] (PMID 28263824)
- [the compound co-treated with Fluoxetine co-treated with Mianserin] results in decreased expression of IL12BA mRNA (PMID 28263824)
- the compound inhibits the reaction [Lipopolysaccharides results in increased expression of IL12BA mRNA] (PMID 28263824)
- [the compound co-treated with Fluoxetine co-treated with Mianserin] inhibits the reaction [Lipopolysaccharides results in increased expression of IL1B mRNA] (PMID 28263824)
- [the compound co-treated with Fluoxetine co-treated with Mianserin] results in decreased expression of IL1B mRNA (PMID 28263824)
- the compound inhibits the reaction [Lipopolysaccharides results in increased expression of IL1B mRNA] (PMID 28263824)
- pyrrolidine dithiocarbamic acid inhibits the reaction [[the compound co-treated with Fluoxetine co-treated with Mianserin] results in decreased expression of IL1B mRNA] (PMID 28263824)
- pyrrolidine dithiocarbamic acid inhibits the reaction [the compound results in decreased expression of IL1B mRNA] (PMID 28263824)
- [the compound co-treated with Fluoxetine co-treated with Mianserin] inhibits the reaction [Lipopolysaccharides results in increased expression of IL6 mRNA] (PMID 28263824)
- [the compound co-treated with Fluoxetine co-treated with Mianserin] results in decreased expression of IL6 mRNA (PMID 28263824)
- the compound inhibits the reaction [Lipopolysaccharides results in increased expression of IL6 mRNA] (PMID 28263824)
- [the compound co-treated with Fluoxetine co-treated with Mianserin] inhibits the reaction [Lipopolysaccharides results in increased expression of M17 mRNA] (PMID 28263824)
- [the compound co-treated with Fluoxetine co-treated with Mianserin] results in decreased expression of M17 mRNA (PMID 28263824)
- the compound inhibits the reaction [Lipopolysaccharides results in increased expression of M17 mRNA] (PMID 28263824)
- pyrrolidine dithiocarbamic acid inhibits the reaction [[the compound co-treated with Fluoxetine co-treated with Mianserin] results in decreased expression of M17 mRNA] (PMID 28263824)
- [the compound co-treated with Fluoxetine co-treated with Mianserin] results in decreased expression of NOS2 protein (PMID 28263824)
- [the compound co-treated with Fluoxetine co-treated with Mianserin] results in decreased expression of RELA mRNA (PMID 28263824)
- [the compound co-treated with Fluoxetine co-treated with Mianserin] results in decreased expression of TNFA mRNA (PMID 28263824)
- pyrrolidine dithiocarbamic acid inhibits the reaction [[the compound co-treated with Fluoxetine co-treated with Mianserin] results in decreased expression of TNFA mRNA] (PMID 28263824)
- [the compound co-treated with Fluoxetine co-treated with Mianserin] results in decreased expression of TNFB mRNA (PMID 28263824)

Effects on cell and tissue processes:
- [the compound co-treated with Fluoxetine co-treated with Mianserin] results in increased positive regulation of ATP-dependent activity, in Macrophages, Cells, Cultured (PMID 28263824)
- the compound results in increased positive regulation of ATP-dependent activity, in Macrophages, Cells, Cultured (PMID 28263824)
- the compound results in increased positive regulation of cell death, in Macrophages, Cells, Cultured (PMID 28263824)
- [the compound co-treated with Fluoxetine co-treated with Mianserin] results in decreased positive regulation of defense response to bacterium, in Macrophages, Cells, Cultured (PMID 28263824)
- [[the compound co-treated with Fluoxetine co-treated with Mianserin] results in decreased positive regulation of defense response to bacterium] which results in decreased positive regulation of leukocyte mediated cytotoxicity, in Macrophages, Cells, Cultured (PMID 28263824)
- [[the compound co-treated with Fluoxetine co-treated with Mianserin] results in decreased positive regulation of defense response to bacterium] which results in decreased positive regulation of phagocytosis, in Macrophages, Cells, Cultured (PMID 28263824)
- the compound results in decreased positive regulation of defense response to bacterium, in Macrophages, Cells, Cultured (PMID 28263824)
- [the compound results in decreased positive regulation of defense response to bacterium] which results in decreased positive regulation of leukocyte mediated cytotoxicity, in Macrophages, Cells, Cultured (PMID 28263824)
- [the compound results in decreased positive regulation of defense response to bacterium] which results in decreased positive regulation of phagocytosis, in Macrophages, Cells, Cultured (PMID 28263824)
- [the compound co-treated with Fluoxetine co-treated with Mianserin] results in decreased positive regulation of nitric-oxide synthase activity, in Macrophages, Cells, Cultured (PMID 28263824)
- [[the compound co-treated with Fluoxetine co-treated with Mianserin] results in decreased positive regulation of nitric-oxide synthase activity] which results in decreased abundance of Nitric Oxide, in Macrophages, Cells, Cultured (PMID 28263824)
- [the compound co-treated with Fluoxetine co-treated with Mianserin] results in decreased positive regulation of reactive oxygen species biosynthetic process, in Macrophages, Cells, Cultured (PMID 28263824)
- [the compound co-treated with Fluoxetine co-treated with Mianserin] results in decreased positive regulation of response to oxidative stress, in Macrophages, Cells, Cultured (PMID 28263824)
- [[the compound co-treated with Fluoxetine co-treated with Mianserin] results in decreased positive regulation of response to oxidative stress] which results in decreased abundance of Antioxidants, in Macrophages, Cells, Cultured (PMID 28263824)
- the compound results in decreased positive regulation of response to oxidative stress, in Macrophages, Cells, Cultured (PMID 28263824)
- [the compound results in decreased positive regulation of response to oxidative stress] which results in decreased abundance of Antioxidants, in Macrophages, Cells, Cultured (PMID 28263824)

Compound: Amitriptyline (MeSH D000639)
